Reaction: [GlcNAc-(1->4)-Mur2Ac(oyl-L-Ala-gamma-D-Glu-L-Lys-D-Ala-D-Ala)]n-diphospho-ditrans,octacis-undecaprenol (MNXM1368193) + L-Alanyl-tRNA (MNXM741304) = Undecaprenyl-diphospho-N-acetylmuramoyl-(N-acetylglucosamine)-L-alanyl-gamma-D-glutamyl-L-lysyl-(L-alanyl)-D-alanyl-D-alanine (MNXM1372241) + a tRNAAla (MNXM89576)
Not balanced or not checked.
Compounds:
- [GlcNAc-(1->4)-Mur2Ac(oyl-L-Ala-gamma-D-Glu-L-Lys-D-Ala-D-Ala)]n-diphospho-ditrans,octacis-undecaprenol (MNXM1368193; chebi:78435), C94H153N8O26P2, charge -3, SMILES CC(=O)N[C@H]1[C@H](O[C@H]2[C@H](O[C@H](C)C(=O)N[C@@H](C)C(=O)N[C@H](CCC(=O)N[C@@H](CCCC[NH3+])C(=O)N[C@H](C)C(=O)N[C@H](C)C(=O)[O-])C(=O)[O-])[C@@H](NC(C)=O)[C@@H](OP(=O)([O-])OP(=O)([O-])OC/C=C(/C)CC/C=C(/C)CC/C=C(/C)CC/C=C(/C)CC/C=C(/C)CC/C=C(/C)CC/C=C(/C)CC/C=C(/C)CC/C=C(\C)CC/C=C(\C)CCC=C(C)C)O[C@@H]2CO)O[C@H](CO)[C@@H](O)[C@@H]1O
- L-Alanyl-tRNA (MNXM741304; keggC:C00886), C18H30NO17P2*3, charge 0, SMILES [*][C@@H]1O[C@H](COP(=O)(O)O[C@H]2[C@@H](O)[C@H]([*])O[C@@H]2COP(=O)(O)O[C@H]2[C@@H](O)[C@H]([*])O[C@@H]2CO)[C@@H](OC(=O)[C@H](C)N)[C@H]1O
- Undecaprenyl-diphospho-N-acetylmuramoyl-(N-acetylglucosamine)-L-alanyl-gamma-D-glutamyl-L-lysyl-(L-alanyl)-D-alanyl-D-alanine (MNXM1372241; chebi:81177), C97H161N9O27P2, charge 0, SMILES CC(=O)N[C@H]1[C@H](O[C@H]2[C@H](O[C@H](C)C(=O)N[C@@H](C)C(=O)N[C@H](CCC(=O)N[C@@H](CCCCNC(=O)[C@H](C)N)C(=O)N[C@H](C)C(=O)N[C@H](C)C(=O)O)C(=O)O)[C@@H](NC(C)=O)[C@@H](OP(=O)(O)OP(=O)(O)OC/C=C(/C)CC/C=C(/C)CC/C=C(/C)CC/C=C(/C)CC/C=C(/C)CC/C=C(/C)CC/C=C(/C)CC/C=C(/C)CC/C=C(\C)CC/C=C(\C)CCC=C(C)C)O[C@@H]2CO)O[C@H](CO)[C@@H](O)[C@@H]1O
- a tRNAAla (MNXM89576; metacycM:ALA-tRNAs), C28H34N11O21P3*, charge -3, SMILES [*]OP(=O)([O-])OC[C@H]1O[C@@H](N2C=CC(N)=NC2=O)[C@H](O)[C@@H]1OP(=O)([O-])OC[C@H]1O[C@@H](N2C=CC(N)=NC2=O)[C@H](O)[C@@H]1OP(=O)([O-])OC[C@H]1O[C@@H](N2C=NC3=C(N)N=CN=C32)[C@H](O)[C@@H]1O

The same reaction in each source database:
- KEGG: L-Alanyl-tRNA + Undecaprenyl-diphospho-N-acetylmuramoyl-(N-acetylglucosamine)-L-alanyl-gamma-D-glutamyl-L-lysyl-D-alanyl-D-alanine <=> tRNA(Ala) + Undecaprenyl-diphospho-N-acetylmuramoyl-(N-acetylglucosamine)-L-alanyl-gamma-D-glutamyl-L-lysyl-(L-alanyl)-D-alanyl-D-alanine

Names: L-alanyl-tRNA:undecaprenyl-diphospho-N-acetylmuramoyl-(N-acetylglucosamine)-L-alanyl-gamma-D-glutamyl-L-lysyl-D-alanyl-D-alanine N6-alanyltransferase; UDP-N-acetylmuramoylpentapeptide-lysine N(6)-alanyltransferase
EC numbers: 2.3.2.10 (UDP-N-acetylmuramoylpentapeptide-lysine N(6)-alanyltransferase)
Source identifiers: KEGG R08779
MetaNetX MNXR150412
